MNXR103452: Enoyl Coenzyme A Hydratase

Reaction: 3-hydroxyicosanoyl-CoA (MNXM1363908) = (2E)-eicosenoyl-CoA (MNXM163905) + H2O (WATER)
Mass and charge balanced.

The same reaction in each source database:
- BiGG HMR_3071 (Enoyl Coenzyme A Hydratase): 3-hydroxyeicosanoyl-CoA (4-) = H2O H2O + Trans-eicos-2-enoyl-CoA
- BiGG HMR_3112 (Enoyl Coenzyme A Hydratase): 3-hydroxyeicosanoyl-CoA (4-) = H2O H2O + Trans-eicos-2-enoyl-CoA
- BiGG RE0567C (RE0567): H2O H2O + Trans-eicos-2-enoyl-CoA = 3-hydroxyeicosanoyl-CoA (4-)
- VMH HMR_3071: Water + trans-eicos-2-enoyl-CoA => 3-hydroxyeicosanoyl-CoA
- VMH HMR_3112: Water + trans-eicos-2-enoyl-CoA => 3-hydroxyeicosanoyl-CoA
- VMH RE0567C: 3-hydroxyeicosanoyl-CoA => Water + trans-eicos-2-enoyl-CoA
